Protein complexes predicted from mass spectrometry experiments, hu.MAP 3.0, confidence level 6 of 6 (1 is the highest)
Organism: Homo sapiens
Each line gives the genes, then the name.

FAM107A, CSNK1A1L, ANKRD49, FKBPL -> Complex 11518.1
DYNC1I1, DYNC1LI2, DYNLT3, PCBP4, DYNLT1, DYNC1I2, DYNC1H1, DYNLT5, DYNC2I1, DYNC2I2, DYNLRB1, C2CD2, DYNC1LI1 -> Complex 11519.1
TEX261, CDHR2 -> Complex 11520.1
LY6H, TGFB2, SULF1 -> Complex 11521.1
GNB5, RGS9, RGS6, RGS7, PRPF40B -> Complex 11522.1
MTMR8, MTMR9, MTMR7, MTMR6 -> Complex 11523.1
PGP, CTH, GSS, ZDHHC16, SYAP1, PDXP -> Complex 11524.1
CCDC66, HOXD4, LRP1, KCTD18 -> Complex 11525.1
DPYSL4, TFCP2, RAB20, TFCP2L1, UBP1 -> Complex 11526.1
SOWAHB, DDTL, LZTS3, DIAPH1, DCAF7, DYRK1A, LPIN1, SOWAHA, PCGF3, SOWAHC, C10orf71, PCGF5, RNF169, AUTS2, LPIN2, ZNF503, FANCD2OS, LPIN3, HIPK2, C16orf95, ZNF703, FBRS, FBRSL1, FAM53C, DYRK1B, RAD54L2 -> Complex 11527.1
OXLD1, RNASE13, ATPAF2, FMC1, SPG21 -> Complex 11528.1
SALL3, SALL1, SALL4 -> Complex 11529.1
C1QL1, LAG3, ADIPOQ, OLFML2A, C1QTNF4 -> Complex 11530.1
SRGAP2, TSHB, ERC1, CBY2 -> Complex 11531.1
WDR91, BLTP3A, RIN3, CREB3L1, MMP24 -> Complex 11532.1
ESR1, PNMT, PPP1R14C -> Complex 11533.1
GARS1, AARS1, PPA1, ANKRD16, PPP1R14B -> Complex 11534.1
AIFM1, TXN, HOXB1, SUOX, AK2, GFER, FAM193A, COX17, KPLCE, CCBE1, CHCHD4, ZNRF2, THAP4, CHCHD5, ZNF518B, HOXD1, CAMTA1 -> Complex 11535.1
TRIM11, DMRTB1 -> Complex 11536.1
RTKN2, MICALL1 -> Complex 11537.1
OR6B1, OR51E1, KIAA1549 -> Complex 11538.1
WIZ, CBX5, ATRX, CBX1, CACNA1D, CHAF1A, CHAF1B, RLF, CBX3, ZMYM3, FAM78B, ZMYM4, POGZ, CPLX4, ZBTB46, SHLD2, MIER2, CDYL2, CCDC71L, ZNF280C, ZNF428, ZNF462, CHAMP1, EHMT2, RSF1, ADNP, ZNF644, SUV39H2, EHMT1, ZNF581, Q9UEU5, MAD2L2 -> Complex 11539.1
THUMPD2, TRMT112 -> Complex 11540.1
SDK2, XKR4, QNG1 -> Complex 11541.1
LONRF3, RFPL4B, ZNF784 -> Complex 11542.1
ISX, CHCHD1, CMC2 -> Complex 11543.1
ORC2, CARTPT, ALKBH4, ORC3 -> Complex 11544.1
RGCC, CARS2, TLN2 -> Complex 11545.1
TXNDC5, JMJD8, NODAL -> Complex 11546.1
TTC7B, HYCC2, CIMIP5 -> Complex 11547.1
SIAH2, DLD, ARMS2, DLST, KGD4, PRR20C, OGDH, EXOC3L2, PAGE2B, SLX4IP, SIAH1, TCAIM, OGDHL -> Complex 11548.1
ZNF275, CNBP, NLE1 -> Complex 11549.1
CLPSL1, SLC30A5, SLC24A3 -> Complex 11550.1
ARHGEF11, TIGD3, METTL2B, NAT16, FAM124B -> Complex 11551.1
PTGES3, DDX60L, NEIL3, ARHGEF10L -> Complex 11552.1
ZNF264, ZNF678, ZYG11A -> Complex 11553.1
DGLUCY, NIPSNAP3B -> Complex 11554.1
OR10H2, IL10RB, DCST1, ANO5, MARCHF4, KCNG1 -> Complex 11555.1
ACVR1B, TRADD, GPR83 -> Complex 11556.1
CAPN8, CAPNS1, CAPN1, CAPN2, CAST, LIX1L, WNT8B, CAPNS2 -> Complex 11557.1
